# Isg15
Organism: Mus musculus
Protein name: Ubiquitin-like protein ISG15

Receptors in cell-cell communication lists:
Itgal (Integrin alpha-L): listed by ConnectomeDB2025; PMID 29100055
Itgb2 (Integrin beta-2): listed by ConnectomeDB2025; PMID 29100055